Reaction: glycerophosphatidylethanolamine [side 1] + H(+) [side 1] + ADP [side 1] + phosphate [side 1] = glycerophosphatidylethanolamine [side 2] + ATP [side 1] + H2O [side 1]
Mass and charge balanced. Transport between compartments.

The same reaction in each source database:
- BiGG: ADP C10H12N5O10P2 [cytosol] + Sn-Glycero-3-phosphoethanolamine [cytosol] + H+ [cytosol] + Phosphate [cytosol] = ATP C10H12N5O13P3 [cytosol] + H2O H2O [cytosol] + Sn-Glycero-3-phosphoethanolamine [periplasm]

Names: Sn-glycerol-3-phosphoethanolamine transport via ABC system (periplasm)

Source identifiers: BiGG G3PEabcpp
MetaNetX MNXR153695
